3-oxochol-4-en-24-oate (cpd46841) in ModelSEED biochemistry

formula C24H35O3, charge -1, mass 371.539; SMILES C[C@H](CCC(=O)[O-])[C@H]1CC[C@H]2[C@@H]3CC=C4CC(=O)CC[C@]4(C)[C@H]3CC[C@]12C; InChIKey VKNRXGUDGPKLNP-IHMUCKAYSA-M

MetaCyc CPD-23238

Formed in:
- NAD + 3-Oxo-5beta-cholanate <=> NADH + H+ + 3-oxochol-4-en-24-oate (rxn59621)
- H2O + NAD + 22-oxocholest-4-en-3-one => NADH + 2 H+ + 3-oxochol-4-en-24-oate (rxn60506)
Consumed in:
- ATP + CoA + 3-oxochol-4-en-24-oate <=> PPi + AMP + 3-oxochol-4-en-24-oyl-CoA (rxn58078)
- NAD + 3-oxochol-4-en-24-oate <=> NADH + H+ + 3-oxochola-4,6-dien-24-oate (rxn58181)
- 3-oxochol-4-en-24-oate => 3-one-23,24-bisnorchol-4-en-22-oate (rxn59413)